Curated chemical-gene interactions, Comparative Toxicogenomics Database
Organism: Danio rerio

The compound results in decreased expression of mRNA:
- axin2, ctnnb1, lef1, nkx2-5 (PMID 31935613)

The compound results in increased activity of protein:
- cat (PMID 31935613)

The compound results in increased expression of mRNA:
- gata4 (PMID 31935613)

Interactions in context:
- fullerene C60 inhibits the reaction [the compound results in increased activity of CAT protein] (PMID 31935613)

Effects on cell and tissue processes:
- 2-amino-4-(3,4-(methylenedioxy)benzylamino)-6-(3-methoxyphenyl)pyrimidine inhibits the reaction [the compound affects embryo development], in Embryo, Nonmammalian, Heart (PMID 31935613)
- astaxanthine inhibits the reaction [the compound affects embryo development], in Embryo, Nonmammalian, Heart (PMID 31935613)
- the compound affects embryo development, in Embryo, Nonmammalian, Heart (PMID 31935613)
- fullerene C60 inhibits the reaction [the compound affects embryo development], in Embryo, Nonmammalian, Heart (PMID 31935613)
- the compound affects lipid catabolic process, in Embryo, Nonmammalian (PMID 31935613)
- [the compound affects lipid catabolic process] which results in increased abundance of Malondialdehyde, in Embryo, Nonmammalian (PMID 31935613)
- fullerene C60 inhibits the reaction [[the compound affects lipid catabolic process] which results in increased abundance of Malondialdehyde], in Embryo, Nonmammalian (PMID 31935613)
- 2-amino-4-(3,4-(methylenedioxy)benzylamino)-6-(3-methoxyphenyl)pyrimidine inhibits the reaction [[the compound affects reactive oxygen species metabolic process] which results in increased abundance of Reactive Oxygen Species], in Embryo, Nonmammalian, Heart (PMID 31935613)
- the compound affects reactive oxygen species metabolic process, in Embryo, Nonmammalian, Heart (PMID 31935613)
- the compound affects reactive oxygen species metabolic process, in Embryo, Nonmammalian, Head (PMID 31935613)
- [the compound affects reactive oxygen species metabolic process] which results in increased abundance of Reactive Oxygen Species, in Embryo, Nonmammalian, Heart (PMID 31935613)
- [the compound affects reactive oxygen species metabolic process] which results in increased abundance of Reactive Oxygen Species, in Embryo, Nonmammalian, Head (PMID 31935613)
- the compound affects regulation of heart rate, in Embryo, Nonmammalian, Heart (PMID 31935613)
- the compound results in decreased superoxide dismutase activity, in Embryo, Nonmammalian (PMID 31935613)
- fullerene C60 inhibits the reaction [the compound results in decreased superoxide dismutase activity], in Embryo, Nonmammalian (PMID 31935613)

Compound: dichlorfop-methyl (MeSH C012891)
